(S)-carnitine(out) = (S)-carnitine(in)
Rhea reaction RHEA:35067

Left side:
- (S)-carnitine (outside): CHEBI:11060; formula C7H15NO3, charge 0; SMILES C[N+](C)(C)C[C@@H](O)CC(=O)[O-]
Right side:
- (S)-carnitine (inside): CHEBI:11060; formula C7H15NO3, charge 0; SMILES C[N+](C)(C)C[C@@H](O)CC(=O)[O-]
Reaction SMILES (left to right): C[N+](C)(C)C[C@@H](O)CC(=O)[O-]>>C[N+](C)(C)C[C@@H](O)CC(=O)[O-]
Status: approved, transport across a membrane, chemically balanced.
